Ortholog: H/ACA ribonucleoprotein complex subunit 2
KEGG ortholog K11129
Symbol: NHP2, NOLA2

[Pathways]
Ribosome biogenesis in eukaryotes (map03008)

[Diseases]
Dyskeratosis congenita (H00507)

[Functional classification]
KEGG Orthology (KO) > Brite Hierarchies > Protein families: genetic information processing > Ribosome biogenesis
KEGG Orthology (KO) > Brite Hierarchies > Protein families: genetic information processing > DNA replication proteins
Ribosome biogenesis > Eukaryotic type > Sno RNPs > Box H/ACA snoRNPs
DNA replication proteins > Eukaryotic type > DNA Replication Termination Factors > Telomerase complex (animals) > Dyskerin complex

[Genes in model organisms]
Homo sapiens (human): NHP2
Mus musculus (house mouse): Nhp2
Drosophila melanogaster (fruit fly): NHP2
Caenorhabditis elegans (nematode): Y48A6B.3
Saccharomyces cerevisiae (budding yeast): NHP2
Arabidopsis thaliana (thale cress): AT5G08180
Rattus norvegicus (rat): Nhp2
Danio rerio (zebrafish): nhp2
Schizosaccharomyces pombe (fission yeast): nhp2
Oryza sativa japonica (Japanese rice): 4330603, 4340741

[References]
Wang C and Meier UT. Architecture and assembly of mammalian H/ACA small nucleolar and telomerase ribonucleoproteins. EMBO J 23:1857-67 (2004) doi:10.1038/sj.emboj.7600181
Henras A et al. Accumulation of H/ACA snoRNPs depends on the integrity of the conserved central domain of the RNA-binding protein Nhp2p. Nucleic Acids Res 29:2733-46 (2001) doi:10.1093/nar/29.13.2733
